# RNA-binding protein 8A
KEGG ortholog K12876
Symbol: RBM8A, Y14

## Pathways
* Nucleocytoplasmic transport (map03013)
* mRNA surveillance pathway (map03015)
* Spliceosome (map03040)

## Diseases
* Thrombocytopenia-absent radius syndrome (H01847)

## Functional classification
* KEGG Orthology (KO) > Brite Hierarchies > Protein families: genetic information processing > Messenger RNA biogenesis
* KEGG Orthology (KO) > Brite Hierarchies > Protein families: genetic information processing > Spliceosome
* Messenger RNA biogenesis > Eukaryotic type > mRNA surveillance and transport factors > Transport factors > EJC complex
* Spliceosome > Complex C > Other components > EJC/TREX

## Genes in model organisms
* Homo sapiens (human): 101060541, RBM8A
* Mus musculus (house mouse): Rbm8a
* Drosophila melanogaster (fruit fly): tsu
* Caenorhabditis elegans (nematode): rnp-4
* Arabidopsis thaliana (thale cress): Y14
* Rattus norvegicus (rat): 120098575, Rbm8a
* Danio rerio (zebrafish): rbm8a
* Schizosaccharomyces pombe (fission yeast): rbm8
* Oryza sativa japonica (Japanese rice): OsY14b, OsY14a

## Cross-references
* TC: 3.A.18.1

## References
* Lau CK et al. Structure of the Y14-Magoh core of the exon junction complex. Curr Biol 13:933-41 (2003) doi:10.1016/S0960-9822(03)00328-2
* Fribourg S et al. A novel mode of RBD-protein recognition in the Y14-Mago complex. Nat Struct Biol 10:433-9 (2003) doi:10.1038/nsb926
